caffeine degradation III (bacteria, via demethylation)

Source: MetaCyc pathway diagram

Processes:
1. H+ + caffeine + O2 + NAD(P)H => NAD(P)+ + H2O + formaldehyde + theobromine
   catalysed by: caffeine demethylase (needs or is activated by Co2+); methylxanthine N1-demethylase (NdmA, NdmD); caffeine demethylase
2. H+ + O2 + NAD(P)H + theobromine => NAD(P)+ + formaldehyde + 7-methylxanthine + H2O
   catalysed by: theobromine demethylase (inhibited by Zn2+); methylxanthine N3-demethylase (NdmD, NdmB)
3. caffeine + O2 + H+ + NAD(P)H => formaldehyde + H2O + NAD(P)+ + paraxanthine
   catalysed by: methylxanthine N3-demethylase (NdmD, NdmB)
4. O2 + paraxanthine + H+ + NAD(P)H => H2O + 7-methylxanthine + formaldehyde + NAD(P)+
   catalysed by: methylxanthine N1-demethylase (NdmA, NdmD)
5. NAD(P)H + O2 + 7-methylxanthine + H+ => NAD(P)+ + xanthine + H2O + formaldehyde
   catalysed by: methylxanthine N7-demethylase (NdmE, NdmC, NdmD); 7-methylxanthine demethylase (needs or is activated by Ca2+, Mg2+) (inhibited by Cu2+, Co2+, Ag+, Zn2+, Fe2+, Hg2+)
6. xanthine + O2 + H2O => urate + hydrogen peroxide
   catalysed by: xanthine oxidase; xanthine oxidase (xanthine oxidase 61.8 kDa subunit, xanthine oxidase 71 kDa subunit, xanthine oxidase 65.6 kDa subunit); xanthine oxidoreductase (needs or is activated by a [2Fe-2S] iron-sulfur cluster, MoO2-molybdopterin cofactor, FAD) (inhibited by allopurinol)
7. H2O + xanthine + NAD+ <=> H+ + NADH + urate
   catalysed by: xanthine oxidase; At4G34890 (inhibited by potassium cyanide, p-hydroxymercuribenzoate, allopurinol); putative xanthine dehydrogenase (XdhB, XdhA, XdhC); XD; xanthine dehydrogenase (xanthine dehydrogenase β subunit, xanthine dehydrogenase α subunit, xanthine dehydrogenase γ subunit) (needs or is activated by FAD, Se0, MoO2-molybdopterin cofactor, an iron-sulfur cluster) (inhibited by hydrogen cyanide); XDH; xanthine dehydrogenase; xanthine oxidoreductase

Identifier: PWY-6538
